15-hydroxyprostaglandin dehydrogenase [NAD+] (gene HPGD, UniProt Q3T0C2, BMDBP01017)

Organism: Bos taurus
Type: enzyme
EC: 1.1.1.141, 1.1.1.-, 1.1.1.232
General function: Lipid transport and metabolism
Specific function: Prostaglandin inactivation. Contributes to the regulation of events that are under the control of prostaglandin levels. Catalyzes the NAD-dependent dehydrogenation of lipoxin A4 to form 15-oxo-lipoxin A4 (By similarity).

Associated metabolites
NAD; NADH